Ortholog: synaptotagmin-7
KEGG ortholog K19907
Symbol: SYT7

[Functional classification]
- KEGG Orthology (KO) > Brite Hierarchies > Protein families: genetic information processing > Membrane trafficking
- Membrane trafficking > Exocytosis > Calcium ion-dependent exocytosis > Synaptotagmins

[Genes in model organisms]
- Homo sapiens (human): SYT7
- Mus musculus (house mouse): Syt7
- Drosophila melanogaster (fruit fly): Syt7
- Caenorhabditis elegans (nematode): snt-6
- Rattus norvegicus (rat): Syt7
- Danio rerio (zebrafish): syt7b, syt7a

[Cross-references]
- GO: 0019905

[References]
- Brandt DS et al. Hydrophobic contributions to the membrane docking of synaptotagmin 7 C2A domain: mechanistic contrast between isoforms 1 and 7. Biochemistry 51:7654-64 (2012) PMID:22966849
